One subsystem of Bordbar2011_TissueSpecific-Adipocyte_MetabolicNetwork (BioModels MODEL1111070000), a genome-scale metabolic model of Homo sapiens: 5 reactions and 10 genes.

1. fatty acid synthase (n-C12:0), EC 2.3.1.85
   Decanoate + 3 H+ + Malonyl-CoA + 2 NADPH → CO2 + CoA + dodecanoate (C12:0) + H2O + 2 NADP+  (cytoplasm)
   Genes: NM_004104.4

2. Average fatty acyl-coa, human adipocyte
   ATP + CoA + 0.001 docosenoate (C22:1, n-9) + 0.002 docosahexaenoate (C22:6, n-3) + 0.002 docosapentaenoate (C22:5, n-3) + 0.007 dodecanoate (C12:0) + 0.002 Eicosanoate (n-C20:0) + 0.003 eicosadienoate (C20:2, n-6) + 0.002 eicosenoate (C20:1, n-11) + 0.007 eicosenoate (C20:1, n-9) + 0.003 eicosatrienoate (C20:3, n-6) + 0.004 eicosatetraenoate (C20:4, n-6) + 0.243 hexadecanoate (n-C16:0) + 0.03 hexadecenoate (C16:1, n-7) + 0.005 hexadecenoate (C16:1, n-9) + 0.003 heptadecenoate (C17:1, n-8) + 0.064 octadecanoate (n-C18:0) + 0.003 octadecenoate (C18:1, n-5) + 0.018 octadecenoate (C18:1, n-7) + 0.393 octadecenoate (C18:1, n-9) + 0.005 octadecatrienoate (C18:3, n-3) + 0.159 octadecadienoate (C18:2, n-6) + 0.002 ocosatetraenoate (C22:4, n-6) + 0.003 pentadecanoate (C15:0) + 0.037 tetradecanoate (C14:0) + 0.002 tetradecenoate (C14:1, n-5) ⇌ AMP + 0.001 average fatty-acyl CoA, human adipocyte + Diphosphate  (cytoplasm)
   Genes: NM_004457.3 or NM_203379.1 or NM_203372.1 or NM_203380.1 or NM_001995.2 or NM_004458.1 or NM_022977.1 or NM_016234.3

3. fatty acid synthase (n-C14:0), EC 2.3.1.85
   dodecanoate (C12:0) + 3 H+ + Malonyl-CoA + 2 NADPH → CO2 + CoA + H2O + 2 NADP+ + tetradecanoate (C14:0)  (cytoplasm)
   Genes: NM_004104.4

4. fatty acid synthase (n-C16:0), EC 2.3.1.85
   3 H+ + Malonyl-CoA + 2 NADPH + tetradecanoate (C14:0) → CO2 + CoA + H2O + hexadecanoate (n-C16:0) + 2 NADP+  (cytoplasm)
   Genes: NM_004104.4

5. propionyl-CoA synthetase
   ATP + CoA + Propionate ⇌ AMP + Propanoyl-CoA (C3:0CoA) + Diphosphate  (cytoplasm)
   Genes: NM_018677.2

Genes: NM_004457.3, NM_203379.1, NM_203372.1, NM_203380.1, NM_001995.2, NM_004458.1, NM_022977.1, NM_016234.3, NM_004104.4, NM_018677.2

Subsystem: Fatty Acid Biosynthesis